EC 2.5.1.18: glutathione transferase (BRENDA) (part 26 of 27)

Protein in Bemisia tabaci: and strain GER-01 [Rauch 2004]
Substrates and products in Bemisia tabaci: 1-chloro-2,4-dinitrobenzene + GSH -> 1-glutathionyl-2,4-dinitrobenzene + HCl [Rauch 2004]; monochlorobimane + GSH -> ? [Rauch 2004]
Inhibitors (-) in Bemisia tabaci: dicoumarol [Rauch 2004]; Ethacrynic acid [Rauch 2004]
KM in Bemisia tabaci: 0.038 mM for monochlorobimane (strain GER-01) [Rauch 2004]; 0.041 mM for monochlorobimane (strain SUD-S) [Rauch 2004]; 0.212 mM for 1-chloro-2,4-dinitrobenzene (strain GER-01) [Rauch 2004]; 0.24 mM for 1-chloro-2,4-dinitrobenzene (strain SUD-S) [Rauch 2004]
Subunits in Bemisia tabaci: x * 23500, MALDI mass spectrometry [Rauch 2004]
Molecular weight in Bemisia tabaci: 23500 Da (x * 23500, MALDI mass spectrometry) [Rauch 2004]

Protein in Oncorhynchus tshawytscha: isozymes of pi, phi, mu, and alpha class [Donham 2005b]
Substrates and products in Oncorhynchus tshawytscha: glutathione + 1-chloro-2,4-dinitrobenzene -> chloride + 2,4-dinitrophenyl-glutathione [Donham 2005b]; glutathione + ethacrynic acid -> ? [Donham 2005b]
Localisation in Oncorhynchus tshawytscha: cytosol [Donham 2005b]
Source tissue in Oncorhynchus tshawytscha: liver (4 cytosolic isozymes) [Donham 2005b]
Subunits in Oncorhynchus tshawytscha: isozyme identification by nanospray liquid chromatography-tandem mass spectrometry, peptide sequence determination [Donham 2005b]
pH optimum in Oncorhynchus tshawytscha: 6.5 (assay at) [Donham 2005b]
Temperature optimum in Oncorhynchus tshawytscha: 25 °C (assay at) [Donham 2005b]
Purification in Oncorhynchus tshawytscha: native isozymes by affinity chromatography and gel filtration or electrophoresis [Donham 2005b]
Names used in Oncorhynchus tshawytscha: glutathione S-transferase [Donham 2005b]; GST [Donham 2005b]

Protein in Daphnia magna: Straus 1820 [Jemec 2007]
Substrates and products in Daphnia magna: glutathione + 1-chloro-2,4-dinitrobenzene -> chloride + 2,4-dinitrophenyl-glutathione [Jemec 2007]
Inhibitors (-) in Daphnia magna: Cd2+ (at concentrations of 0.06-0.09 mg/l) [Jemec 2007]; no inhibition by diazinon up to 0.07 mg/l and by Cr6+ up to 0.00028 mg/l [Jemec 2007]
Source tissue in Daphnia magna: daphnid [Jemec 2007]
pH optimum in Daphnia magna: 6.5 (assay at) [Jemec 2007]
Temperature optimum in Daphnia magna: 25 °C (assay at) [Jemec 2007]
Organic solvents in Daphnia magna: Ethanol (no effect on enzyme activity at 2%) [Jemec 2007]
Application in Daphnia magna: analysis (acetylcholinesterase and glutathione S-transferase activities in Daphnia magna are used in the standardized Daphnia magna immobility toxicity test for toxic substances e.g. in water quality monitoring, overview) [Jemec 2007]
Names used in Daphnia magna: glutathione S-transferase [Jemec 2007]; GST [Jemec 2007]

Protein in Wuchereria bancrofti: Q86LL8 [Torres-Rivera 2008a]
Substrates and products in Wuchereria bancrofti: glutathione + 1-chloro-2,4-dinitrobenzene -> S-(2,4-dinitrophenyl)glutathione + HCl [Torres-Rivera 2008a]; glutathione + cumene hydroperoxide -> ? [Torres-Rivera 2008a]; glutathione + ethacrynic acid -> ? [Torres-Rivera 2008a]; glutathione + trans-2-nonenal -> ? [Torres-Rivera 2008a]; no detectable activity with 1,2-dichloro-4-nitrobenzene, hexa-2,4-dienal, and bromosulphthalein [Torres-Rivera 2008a]
KM in Wuchereria bancrofti: 1.28 mM for 1-chloro-2,4-dinitrobenzene [Torres-Rivera 2008a]
Localisation in Wuchereria bancrofti: cytosol [Torres-Rivera 2008a]
Subunits in Wuchereria bancrofti: dimer [Torres-Rivera 2008a]
Names used in Wuchereria bancrofti: glutathione S-transferase [Torres-Rivera 2008a]; GST [Torres-Rivera 2008a]

Protein in Natrialba magadii: Nmag_1170 (D3SS28) [Di Matteo 2019]
Substrates and products in Natrialba magadii: glutathione + 1-chloro-2,4-dinitrobenzene -> chloride + 2,4-dinitrophenyl-glutathione [Di Matteo 2019]; glutathione + ethacrynic acid -> ? [Di Matteo 2019]; no thioltransferase activity with dehydroascorbic acid and 2-hydroxyethyldisulfide [Di Matteo 2019]
Subunits in Natrialba magadii: x * about 45000, SDS-PAGE [Di Matteo 2019]
Crystal structure in Natrialba magadii: using 25% (w/v) polyethylene glycol 3350, 0.1 M Tris-HCl pH 8.5 and 0.2 M lithium sulfate [Di Matteo 2019]
Cloning in Natrialba magadii: expressed as His6-tagged protein in Haloferax volcanii strain H1325 [Di Matteo 2019]
Purification in Natrialba magadii: His-Trap column chromatography and Superdex 200 gel filtration [Di Matteo 2019]
Names used in Natrialba magadii: GHR [Di Matteo 2019]; GST [Di Matteo 2019]; Xi class glutathione transferase [Di Matteo 2019]

Protein in Chelon saliens: studied in [Dobritzsch 2020]
Substrates and products in Chelon saliens: glutathione + 1-chloro-2,4-dinitrobenzene -> chloride + 2,4-dinitrophenyl-glutathione [Dobritzsch 2020]; glutathione + ethacrynic acid -> ? [Dobritzsch 2020]
Inhibitors (-) in Chelon saliens: Cd2+ (65% inhibition at 0.1 mM) [Dobritzsch 2020]; Cu2+ (61% inhibition at 0.1 mM) [Dobritzsch 2020]; Hg2+ (70% inhibition at 0.1 mM) [Dobritzsch 2020]; Sb3+ (69% inhibition at 0.1 mM) [Dobritzsch 2020]
Localisation in Chelon saliens: cytosol [Dobritzsch 2020]
Source tissue in Chelon saliens: liver [Dobritzsch 2020]
Names used in Chelon saliens: glutathione S-transferase [Dobritzsch 2020]; GST [Dobritzsch 2020]

Protein in Siganus canaliculatus: studied in [Dobritzsch 2020]
Substrates and products in Siganus canaliculatus: glutathione + 1-chloro-2,4-dinitrobenzene -> chloride + 2,4-dinitrophenyl-glutathione [Dobritzsch 2020]
Inhibitors (-) in Siganus canaliculatus: dibutyltin [Dobritzsch 2020]; tributyltin [Dobritzsch 2020]; Triphenyltin [Dobritzsch 2020]
IC50 in Siganus canaliculatus: 0.00092 mM for tributyltin (pH and temperature not specified in the publication) [Dobritzsch 2020]; 0.0032 mM for dibutyltin (pH and temperature not specified in the publication) [Dobritzsch 2020]; 0.004 mM for Triphenyltin (pH and temperature not specified in the publication) [Dobritzsch 2020]
Localisation in Siganus canaliculatus: cytosol [Dobritzsch 2020]
Names used in Siganus canaliculatus: glutathione S-transferase [Dobritzsch 2020]; GST [Dobritzsch 2020]

Protein in Mammalia: cytosolic enzymes, referred to as alpha, mu, pi and theta, and microsomal enzyme [Dirr 1994]
Reaction and mechanism in Mammalia: RX + glutathione = HX + R-S-glutathione (kinetic mechanism) [Dirr 1994]
Natural substrates and products in Mammalia: RX + glutathione -> HX + R-S-glutathione (phase II detoxification mechanism, isomerization of 3-ketosteroids and biosynthesis of peptide leukotrienes) [Dirr 1994]
Substrates and products in Mammalia: catalyzes S-conjugation between the thiol group of glutathione and an electrophilic moiety in the hydrophobic and toxic sustrate [Dirr 1994]
Localisation in Mammalia: cytosol [Dirr 1994]; microsome [Dirr 1994]
Variants in Mammalia: T13A (reduced hydrogen bonding strength to the glutathione's sulfur and decreased stability of the thiolate anion) [Dirr 1994]; T13V (reduced hydrogen bonding strength to the glutathione's sulfur and decreased stability of the thiolate anion) [Dirr 1994]
Subunits in Mammalia: dimer (pi and theta class enzymes are homodimers, alpha and mu class enzymes can be homo- or heterodimeric) [Dirr 1994]
Crystal structure in Mammalia: complexed with glutathione or its analogues [Dirr 1994]

Protein in Vitis vinifera: GST2 (A0T2X7), A1YW90, A4LAG9, Q56AY1 (GST2 (A0T2X7): cultivar Gamay Freaux variant Teinturier; A1YW90: cultivar Gamay Freaux variant Teinturier; A4LAG9: cultivar Gamay Freaux variant Teinturier; Q56AY1: cultivar Gamay Freaux variant Teinturier) [Conn 2008]
Substrates and products in Vitis vinifera: glutathione + 1-chloro-2,4-dinitrobenzene -> S-(2,4-dinitrophenyl)glutathione + HCl [Conn 2008]
Source tissue in Vitis vinifera: FU-01 cell [Conn 2008]
Cloning in Vitis vinifera: expressed in Escherichia coli [Conn 2008]
Purification in Vitis vinifera: glutathione affinity chromatography [Conn 2008]
Names used in Vitis vinifera: glutathione S-transferase [Conn 2008]; GST2 [Conn 2008]; GST3 [Conn 2008]; GST4 [Conn 2008]; GST5 [Conn 2008]

Protein in Liposcelis bostrychophila: studied in [Cheng 2007]
Substrates and products in Liposcelis bostrychophila: glutathione + 1-chloro-2,4-dinitrobenzene -> S-(2,4-dinitrophenyl)glutathione + HCl [Cheng 2007]
Activators (+) in Liposcelis bostrychophila: chlorpyrifos (41.76% increased activity at 0.0046 mM) [Cheng 2007]
Inhibitors (-) in Liposcelis bostrychophila: dichlorvos (41.87% inhibition at 1.45 mM) [Cheng 2007]; paraoxon (80-72% inhibition at 1.541 M) [Cheng 2007]
KM in Liposcelis bostrychophila: 10.07 mM for 1-chloro-2,4-dinitrobenzene (in phosphate buffer (0.1 M, pH 6.5), at 25°C) [Cheng 2007]; 27.9 mM for glutathione (in phosphate buffer (0.1 M, pH 6.5), at 25°C) [Cheng 2007]
Specific activity in Liposcelis bostrychophila: 0.0147 µmol/min/mg (using 1-chloro-2,4-dinitrobenzene as a substrate, at 25°C) [Cheng 2007]
Names used in Liposcelis bostrychophila: glutathione S-transferase [Cheng 2007]; GST [Cheng 2007]

Protein in Shewanella oneidensis: six glutathione S-transferase-like genes, sogst1-sogst6 [Remmerie 2008]
Substrates and products in Shewanella oneidensis: structure-function study of glutathione transferase-like proteins, overview [Remmerie 2008]
Localisation in Shewanella oneidensis: cytosol [Remmerie 2008]
Subunits in Shewanella oneidensis: structure-function study of glutathione transferase-like proteins, Structure-based multiple sequence alignments, overview [Remmerie 2008]
Crystal structure in Shewanella oneidensis: purified recombinant isozymes SoGST3 and SoGST6, hanging drop vapour diffusion method, 7 mg/ml protein, isozyme SoGST3 gives two crystal forms: SoGST3-A crystals grow from 22% w/v PEG 4000, 0.1 M CHES, pH 9, 0.25 M calcium chloride, 4 mM GSH, and SoGST3-B crystals grow from 22% w/v PEG 4000, 0.1 M CHES, pH 9, 0.25 M calcium chloride, 2 mM GSH and 0.5 mM DTT, isozyme SoGST6 crystals grow within 3 d at 21°C, from 15% w/v PEG 3350, 50 mM MES, pH 6.3, 0.2 M sodium chloride and 0-0.3 mM GSH, X-ray diffraction structure determination and analysis at 2.6-4.0 A resolution [Remmerie 2008]
Cloning in Shewanella oneidensis: isozymes SoGST3 and SoGST6, expression in Escherichia coli strain BL21 (DE3) [Remmerie 2008]
Purification in Shewanella oneidensis: recombinant isozymes SoGST3 and SoGST6 from Escherichia coli strain BL21 (DE3) by anion exchange chromatography, ammonium sulfate fractionation, cation exchange chromatography, and again two steps of anion exchange chromatography on different resins [Remmerie 2008]
Names used in Shewanella oneidensis: glutathione S-transferase [Remmerie 2008]; glutathione transferase-like protein [Remmerie 2008]; GST [Remmerie 2008]

Protein in Onchocerca ochengi: studied in [Rose 2019]
Substrates and products in Onchocerca ochengi: glutathione + 1-chloro-2,4-dinitrobenzene -> chloride + 2,4-dinitrophenyl-glutathione [Rose 2019]; the purified enzyme shows prostaglandin synthase activity [Rose 2019]
Localisation in Onchocerca ochengi: cytosol [Rose 2019]
Source tissue in Onchocerca ochengi: adult [Rose 2019]
Post-translational modification in Onchocerca ochengi: glycoprotein (the enzyme exists of at least four glycoforms. There are 6 potential N-glycosylation sites at Asn5, Asn7, Asn60, Asn79, Asn134 and Asn144) [Rose 2019]
Subunits in Onchocerca ochengi: x * 35000, SDS-PAGE [Rose 2019]
Purification in Onchocerca ochengi: S-hexylglutathione-affinity column chromatography and concanavalin A-agarose column chromatography [Rose 2019]
Names used in Onchocerca ochengi: GST1b [Rose 2019]; Sigma class GST [Rose 2019]

Protein in Rhabdosargus sarba: studied in [Dobritzsch 2020]
Substrates and products in Rhabdosargus sarba: glutathione + 1-chloro-2,4-dinitrobenzene -> chloride + 2,4-dinitrophenyl-glutathione [Dobritzsch 2020]
Inhibitors (-) in Rhabdosargus sarba: tributyltin [Dobritzsch 2020]; Triphenyltin [Dobritzsch 2020]
IC50 in Rhabdosargus sarba: 0.0018 mM for Triphenyltin (pH and temperature not specified in the publication) [Dobritzsch 2020]; 0.0035 mM for tributyltin (pH and temperature not specified in the publication) [Dobritzsch 2020]
Localisation in Rhabdosargus sarba: cytosol [Dobritzsch 2020]
Names used in Rhabdosargus sarba: glutathione S-transferase [Dobritzsch 2020]; GST [Dobritzsch 2020]

Protein in Typha latifolia: studied in [Dobritzsch 2020]
Substrates and products in Typha latifolia: glutathione + 1-chloro-2,4-dinitrobenzene -> chloride + 2,4-dinitrophenyl-glutathione [Dobritzsch 2020]
Inhibitors (-) in Typha latifolia: AsO42- (80% inhibition at 0.05 mM) [Dobritzsch 2020]; Cd2+ (50% inhibition at 0.05 mM) [Dobritzsch 2020]; Pb2+ (80% inhibition at 0.05 mM) [Dobritzsch 2020]
IC50 in Typha latifolia: 0.05 mM for Cd2+ (pH and temperature not specified in the publication) [Dobritzsch 2020]
Localisation in Typha latifolia: cytosol [Dobritzsch 2020]
Names used in Typha latifolia: glutathione S-transferase [Dobritzsch 2020]; GST [Dobritzsch 2020]

Protein in Macaca fuscata: japanese monkey [Asaoka 1977a]
Source tissue in Macaca fuscata: brain (distribution in brain) [Asaoka 1977a]; kidney [Asaoka 1977a]; liver [Asaoka 1977a]; lung [Asaoka 1977a]; muscle [Asaoka 1977a]; placenta [Asaoka 1977a]; spleen [Asaoka 1977a]

Protein in Heligmosomoides polygyrus: studied in [Kriksunov 2003]; human hookworm, isozyme GST Nu2-2 [Schuller 2005]
Substrates and products in Heligmosomoides polygyrus: enzyme ligand binding site structure, overview [Schuller 2005]
Subunits in Heligmosomoides polygyrus: dimer (subunit-subunit interactions of isozyme GST Nu2-2, crystal structure analysis, overview) [Schuller 2005]
Crystal structure in Heligmosomoides polygyrus: crystals belong to the triclinic space group P1, with unit-cell parameters a = 72.7, b = 74.0, c = 88.6 A, alpha = 79.1°, beta = 80.1°, gamma = 81.5°, likely contains four homodimers per asymmetric unit [Kriksunov 2003]; isozyme GST Nu2-2, X-ray diffraction structure determination and analysis at 1.71 A resolution, molecular replacement method [Schuller 2005]
Application in Heligmosomoides polygyrus: drug development (the enzyme is a target for structure-based drug/inhibitor design) [Schuller 2005]
Names used in Heligmosomoides polygyrus: GST [Schuller 2005]

Protein in Mamestra brassicae: cabbage moth [Johansen 2007]
Substrates and products in Mamestra brassicae: glutathione + 1,2-dichloro-4-nitrobenzene -> ? [Johansen 2007]; glutathione + 1-chloro-2,4-dinitrobenzene -> S-(2,4-dinitrophenyl)glutathione + HCl [Johansen 2007]
Activators (+) in Mamestra brassicae: fenpropimorph ((+/-)-cis-4-[3-(4-tert-butylphenyl)-2-methylpropyl] 2,6-dimethylmorpholinc, 10 mg/l induces in vitro GST activity) [Johansen 2007]
Source tissue in Mamestra brassicae: larva [Johansen 2007]; midgut [Johansen 2007]
Names used in Mamestra brassicae: glutathione S-transferase [Johansen 2007]; GST [Johansen 2007]

Protein in Morone saxatilis: striped bass [Chang 2008]
Substrates and products in Morone saxatilis: glutathione + 1-chloro-2,4-dinitrobenzene -> S-(2,4-dinitrophenyl)glutathione + HCl [Chang 2008]
Specific activity in Morone saxatilis: 0.141 µmol/min/mg (in 0.1 M sodium phosphate buffer, pH 6.5, at 25°C) [Chang 2008]
Localisation in Morone saxatilis: cytosol [Chang 2008]
Source tissue in Morone saxatilis: liver [Chang 2008]
Purification in Morone saxatilis: glutathione-agarose affinity column chromatography [Chang 2008]
Names used in Morone saxatilis: glutathione S-transferase [Chang 2008]; GST [Chang 2008]

Protein in Laternula elliptica: Antarctic soft-shelled clam [Jang 2008]
Substrates and products in Laternula elliptica: glutathione + 1-chloro-2,4-dinitrobenzene -> S-(2,4-dinitrophenyl)glutathione + HCl [Jang 2008]
Crystal structure in Laternula elliptica: enzyme in complex with substrates glutathione or 1-chloro-2,4-dinitrobenzene, sitting-drop vapour-diffusion method, 0.004 ml of protein solution, containing 20 mM Tris-HCl, pH 7.9, 200 mM NaCl, 2 mM DTT, is mixed with 0.004 ml of reservoir solution containing 6% Tacsimate, pH 8.0, and 26% w/v PEG 3350, for cocrystallization, the protein solution is mixed with glutathione at a molar ratio of 1:1 and with 1-chloro-2,4-dinitrobenzene at a molar ratio of 1:5. The glutathionecomplex crystals from 7% Tacsimate, pH 8.0, 24% w/v PEG 3350 and the CDNB-complex crystals from 8.5% Tacsimate, pH 8.0, 25% w/v PEG 335. Equilibration over 0.5 ml reservoir solution, 22°C, 3 days, X-ray diffraction structure determination and analysis at 2.2 A and 2.0 A resolution, respectively [Jang 2008]
Cloning in Laternula elliptica: DNA and amino acid sequence determination and analysis, recombinant expression in Escherichia coli strain BL21 (DE3) [Jang 2008]
Purification in Laternula elliptica: recombinant enzyme from Escherichia coli strain BL21 (DE3) by nickel affinity chromatography and gel filtration to over 95% purity [Jang 2008]
Names used in Laternula elliptica: glutathione S-transferase (a rho-class glutathione S-transferase) [Jang 2008]; GST [Jang 2008]; rho-GST [Jang 2008]

Protein in Haloarcula hispanica: studied in [Oztetik 2014]
Substrates and products in Haloarcula hispanica: 1-chloro-2,4-dinitrobenzene + glutathione -> S-(2,4-dinitrophenyl)glutathione + HCl [Oztetik 2014]
KM in Haloarcula hispanica: 0.13 mM for glutathione (pH and temperature not specified in the publication) [Oztetik 2014]; 0.46 mM for 1-chloro-2,4-dinitrobenzene (pH and temperature not specified in the publication) [Oztetik 2014]
pH optimum in Haloarcula hispanica: 9 (50 mM TrisHCl buffer, activity of cells grown at 25% salt concentration) [Oztetik 2014]
pH range in Haloarcula hispanica: 8-9.5 (pH 8.0: about% of maxcinal activity, pH 9.5: about% of maxcinal activity, activity of cells grown at 25% salt concentration) [Oztetik 2014]
Temperature optimum in Haloarcula hispanica: 25 °C (activity of cells grown at 25% salt concentration) [Oztetik 2014]
Temperature range in Haloarcula hispanica: 15-35 °C (15°C: about 65% of maximal activity, 35°C: about 50% of maximal activity, activity of cells grown at 25% salt concentration) [Oztetik 2014]

Protein in Astacus astacus: studied in [Dobritzsch 2020]
Substrates and products in Astacus astacus: glutathione + 1-chloro-2,4-dinitrobenzene -> chloride + 2,4-dinitrophenyl-glutathione [Dobritzsch 2020]
Inhibitors (-) in Astacus astacus: Pb2+ (77% inhibition at 0.02 mg/l in gills, 44% inhibition at 0.02 mg/l in digestive gland) [Dobritzsch 2020]
Localisation in Astacus astacus: cytosol [Dobritzsch 2020]
Source tissue in Astacus astacus: digestive gland [Dobritzsch 2020]; gill [Dobritzsch 2020]
Names used in Astacus astacus: glutathione S-transferase [Dobritzsch 2020]; GST [Dobritzsch 2020]

Protein in Meleagris gallopavo: studied in [Dobritzsch 2020]
Substrates and products in Meleagris gallopavo: glutathione + 1-chloro-2,4-dinitrobenzene -> chloride + 2,4-dinitrophenyl-glutathione [Dobritzsch 2020]
Inhibitors (-) in Meleagris gallopavo: Ag+ [Dobritzsch 2020]
IC50 in Meleagris gallopavo: 0.0004 mM for Ag+ (pH and temperature not specified in the publication) [Dobritzsch 2020]
Localisation in Meleagris gallopavo: cytosol [Dobritzsch 2020]
Source tissue in Meleagris gallopavo: liver [Dobritzsch 2020]
Names used in Meleagris gallopavo: glutathione S-transferase [Dobritzsch 2020]; GST [Dobritzsch 2020]

Protein in Oryctolagus cuniculus: studied in [Dobritzsch 2020]
Substrates and products in Oryctolagus cuniculus: glutathione + 1-chloro-2,4-dinitrobenzene -> chloride + 2,4-dinitrophenyl-glutathione [Dobritzsch 2020]
Inhibitors (-) in Oryctolagus cuniculus: Cd2+ (53% inhibition at 0.1 mM) [Dobritzsch 2020]; Pb2+ (74% inhibition at 0.1 mM) [Dobritzsch 2020]
Localisation in Oryctolagus cuniculus: cytosol [Dobritzsch 2020]
Source tissue in Oryctolagus cuniculus: lung [Dobritzsch 2020]
Names used in Oryctolagus cuniculus: glutathione S-transferase [Dobritzsch 2020]; GST [Dobritzsch 2020]

Protein in Klebsiella oxytoca: AF101 and CIP 666 [Piccolomini 1989]
Natural substrates and products in Klebsiella oxytoca: bacterial enzyme represents a defence against the effects of antibiotics [Piccolomini 1989]
Substrates and products in Klebsiella oxytoca: 1-chloro-2,4-dinitrobenzene + GSH -> S-(2,4-dinitrophenyl)glutathione + HCl [Piccolomini 1989]
Specific activity in Klebsiella oxytoca: 4.18 µmol/min/mg (Klebsiella oxytoca CIP 666) [Piccolomini 1989]; 4.8 µmol/min/mg (Klebsiella oxytoca AF101) [Piccolomini 1989]
Subunits in Klebsiella oxytoca: dimer (2 * 22500 (about)) [Piccolomini 1989]
Molecular weight in Klebsiella oxytoca: 22500 Da (2 * 22500 (about)) [Piccolomini 1989]

Protein in Armoracia rusticana: studied in [Dobritzsch 2020]
Substrates and products in Armoracia rusticana: glutathione + 1,2-dichloro-4-nitrobenzene -> ? [Dobritzsch 2020]
Inhibitors (-) in Armoracia rusticana: Ni2+ (37% inhibition at 0.5 mM) [Dobritzsch 2020]; Pb2+ (42% inhibition at 0.1 mM) [Dobritzsch 2020]
Localisation in Armoracia rusticana: cytosol [Dobritzsch 2020]
Names used in Armoracia rusticana: glutathione S-transferase [Dobritzsch 2020]; GST [Dobritzsch 2020]

Protein in Pacifastacus leniusculus: studied in [Dobritzsch 2020]
Substrates and products in Pacifastacus leniusculus: glutathione + 1-chloro-2,4-dinitrobenzene -> chloride + 2,4-dinitrophenyl-glutathione [Dobritzsch 2020]
Inhibitors (-) in Pacifastacus leniusculus: Hg2+ (70% inhibition at 0.0009 mg/kg) [Dobritzsch 2020]
Localisation in Pacifastacus leniusculus: cytosol [Dobritzsch 2020]
Source tissue in Pacifastacus leniusculus: hepatopancreas [Dobritzsch 2020]
Names used in Pacifastacus leniusculus: glutathione S-transferase [Dobritzsch 2020]; GST [Dobritzsch 2020]

Protein in Picea abies: studied in [Dobritzsch 2020]
Substrates and products in Picea abies: glutathione + 1,2-epoxy-3-(4-nitrophenoxy)-propane -> ? [Dobritzsch 2020]
Inhibitors (-) in Picea abies: AsO42- (67% inhibition at 0.08 mM) [Dobritzsch 2020]; Pb2+ (45% inhibition at 0.05 mM) [Dobritzsch 2020]
Localisation in Picea abies: cytosol [Dobritzsch 2020]
Names used in Picea abies: glutathione S-transferase [Dobritzsch 2020]; GST [Dobritzsch 2020]

Protein in Protaetia brevitarsis: studied in [Dobritzsch 2020]
Substrates and products in Protaetia brevitarsis: glutathione + 1-chloro-2,4-dinitrobenzene -> chloride + 2,4-dinitrophenyl-glutathione [Dobritzsch 2020]
Inhibitors (-) in Protaetia brevitarsis: Cu2+ (37-45% inhibition at 100-800 mg/kg) [Dobritzsch 2020]
Localisation in Protaetia brevitarsis: cytosol [Dobritzsch 2020]
Source tissue in Protaetia brevitarsis: larva [Dobritzsch 2020]
Names used in Protaetia brevitarsis: glutathione S-transferase [Dobritzsch 2020]; GST [Dobritzsch 2020]

Protein in Trametes versicolor: A0A384E145 [Schwartz 2019]
Substrates and products in Trametes versicolor: glutathione + phenethyl isothiocyanate <=> glutathionyl-phenethylthiocarbamate [Schwartz 2019]
Crystal structure in Trametes versicolor: in complex with glutathionyl-phenethylthiocarbamate, microbatch under oil method, using 30% (w/v) PEG 400, 0.2 M calcium acetate in 0.1 M pH 4.5 acetate buffer (pH of 5.8) [Schwartz 2019]
Cloning in Trametes versicolor: expressed in Escherichia coli Rosetta2 (DE3) pLysS cells [Schwartz 2019]
Purification in Trametes versicolor: Ni-NTA agarose resin column chromatography [Schwartz 2019]
Names used in Trametes versicolor: glutathione transferase Omega 3S [Schwartz 2019]; GSTO3S [Schwartz 2019]

Protein in Enterobacter cloacae: CIP 6085 [Piccolomini 1989]
Natural substrates and products in Enterobacter cloacae: bacterial enzyme represents a defence against the effects of antibiotics [Piccolomini 1989]
Substrates and products in Enterobacter cloacae: 1-chloro-2,4-dinitrobenzene + GSH -> S-(2,4-dinitrophenyl)glutathione + HCl [Piccolomini 1989]
Specific activity in Enterobacter cloacae: 3.47 µmol/min/mg [Piccolomini 1989]
Subunits in Enterobacter cloacae: dimer (2 * 22500 (about)) [Piccolomini 1989]
Molecular weight in Enterobacter cloacae: 22500 Da (2 * 22500 (about)) [Piccolomini 1989]

Protein in Proteus vulgaris: ATCC8427 [Piccolomini 1989]
Natural substrates and products in Proteus vulgaris: bacterial enzyme represents a defence against the effects of antibiotics [Piccolomini 1989]
Substrates and products in Proteus vulgaris: 1-chloro-2,4-dinitrobenzene + GSH -> S-(2,4-dinitrophenyl)glutathione + HCl [Piccolomini 1989]
Specific activity in Proteus vulgaris: 1.47 µmol/min/mg [Piccolomini 1989]
Subunits in Proteus vulgaris: dimer (2 * 22500 (about)) [Piccolomini 1989]
Molecular weight in Proteus vulgaris: 22500 Da (2 * 22500 (about)) [Piccolomini 1989]

Protein in Pseudomonas aeruginosa: ATCC 27853 [Piccolomini 1989]
Natural substrates and products in Pseudomonas aeruginosa: bacterial enzyme represents a defence against the effects of antibiotics [Piccolomini 1989]
Substrates and products in Pseudomonas aeruginosa: 1-chloro-2,4-dinitrobenzene + GSH -> S-(2,4-dinitrophenyl)glutathione + HCl [Piccolomini 1989]
Specific activity in Pseudomonas aeruginosa: 0.74 µmol/min/mg [Piccolomini 1989]
Subunits in Pseudomonas aeruginosa: dimer (2 * 22500 (about)) [Piccolomini 1989]
Molecular weight in Pseudomonas aeruginosa: 22500 Da (2 * 22500 (about)) [Piccolomini 1989]

Protein in Serratia marcescens: CIP 6755 [Piccolomini 1989]
Natural substrates and products in Serratia marcescens: bacterial enzyme represents a defence against the effects of antibiotics [Piccolomini 1989]
Substrates and products in Serratia marcescens: 1-chloro-2,4-dinitrobenzene + GSH -> ? [Piccolomini 1989]
Specific activity in Serratia marcescens: 0.435 µmol/min/mg [Piccolomini 1989]
Subunits in Serratia marcescens: dimer (2 * 22500 (about)) [Piccolomini 1989]
Molecular weight in Serratia marcescens: 22500 Da (2 * 22500 (about)) [Piccolomini 1989]

Protein in Sus scrofa Yorkshire pig: P51781 (gene GSTA1) [Fedulova 2011]
Substrates and products in Sus scrofa Yorkshire pig: 1-chloro-2,4-dinitrobenzene + glutathione -> S-(2,4-dinitrophenyl)glutathione + HCl [Fedulova 2011]; 5-androstene-3,17-dione + glutathione -> ? [Fedulova 2011]; 5-pregnene-3,20-dione + glutathione -> ? [Fedulova 2011]; the enzyme is active with cumene hydroperoxide. The GST A1-1 catalytic activity in steroid isomerization reactions is at least 10fold lower than the corresponding values for porcine GST A2-2, whereas the activity with 1-chloro-2,4-dinitrobenzene is approximately 8fold higher. Differences in the H-site residues of mammalian Alpha-class GSTs may explain the catalytic divergence [Fedulova 2011]; phenethyl isothiocyanate + glutathione -> ? [Fedulova 2011]

Protein in Brassica juncea: studied in [Dobritzsch 2020]
Substrates and products in Brassica juncea: glutathione + 1-chloro-2,4-dinitrobenzene -> chloride + 2,4-dinitrophenyl-glutathione [Dobritzsch 2020]
Inhibitors (-) in Brassica juncea: Cd2+ (about 40% inhibition at 0.03 mM) [Dobritzsch 2020]
Localisation in Brassica juncea: cytosol [Dobritzsch 2020]
Names used in Brassica juncea: glutathione S-transferase [Dobritzsch 2020]; GST [Dobritzsch 2020]

References:
[Asaoka 1977a] Asaoka, K.; Ito, H.; Takahashi, K. Monkey glutathione S-aryltransferases. I. Tissue distribution and purification from the liver (1977), J. Biochem., 82, 973-981.
[Dirr 1994] Dirr, H.; Reinemer, P.; Huber, R. X-ray crystal structures of cytosolic glutathione S-transferases. Implications for protein architecture, substrate recognition and catalytic function (1994), Eur. J. Biochem., 220, 645-661.
[Kriksunov 2003] Kriksunov, I.A.; Schuller, D.J.; Campbell, A.M.; Barrett, J.; Brophy, P.M.; Hao, Q. Crystallization and preliminary crystallographic analysis of a new class of glutathione transferase from nematodes (2003), Acta Crystallogr. Sect. D, 59, 1262-1264.
[Rauch 2004] Rauch, N.; Nauen, R. Characterization and molecular cloning of a glutathione S-transferase from the whitefly Bemisia tabaci (Hemiptera: Aleyrodidae) (2004), Insect Biochem. Mol. Biol., 34, 321-329.
[Piccolomini 1989] Piccolomini, R.; Di Ilio, C.; Aceto, A.; Allocati, N.; Faraone, A.; Cellini, L.; Ravagnan, G.; Federici, G. Glutathione transferase in bacteria: subunit composition and antigenic characterization (1989), J. Gen. Microbiol., 135, 3119-3125.
[Donham 2005b] Donham, R.T.; Morin, D.; Jewell, W.T.; Lame, M.W.; Segall, H.J.; Tjeerdema, R.S. Characterization of cytosolic glutathione S-transferases in juvenile Chinook salmon (Oncorhynchus tshawytscha) (2005), Aquat. Toxicol., 73, 221-229.
[Jemec 2007] Jemec, A.; Drobne, D.; Tisler, T.; Trebse, P.; Ros, M.; Sepcic, K. The applicability of acetylcholinesterase and glutathione S-transferase in Daphnia magna toxicity test (2007), Comp. Biochem. Physiol. C, 144, 303-309.
[Schuller 2005] Schuller, D.J.; Liu, Q.; Kriksunov, I.A.; Campbell, A.M.; Barrett, J.; Brophy, P.M.; Hao, Q. Crystal structure of a new class of glutathione transferase from the model human hookworm nematode Heligmosomoides polygyrus (2005), Proteins, 61, 1024-1031.
[Torres-Rivera 2008a] Torres-Rivera, A.; Landa, A. Glutathione transferases from parasites: a biochemical view (2008), Acta Trop., 105, 99-112.
[Johansen 2007] Johansen, N.S.; Moen, L.H.; Egaas, E. Sterol demethylation inhibitor fungicides as disruptors of insect development and inducers of glutathione S-transferase activities in Mamestra brassicae (2007), Comp. Biochem. Physiol. C, 145, 473-483.
[Chang 2008] Chang, S.; Donham, R.T.; Luna, A.D.; Morin, D.; Jewell, W.T.; Tjeerdema, R.S. Characterization of cytosolic glutathione S-transferases in striped bass (Morone saxitilis) (2008), Ecotoxicol. Environ. Safety, 69, 58-63.
[Conn 2008] Conn, S.; Curtin, C.; Bezier, A.; Franco, C.; Zhang, W. Purification, molecular cloning, and characterization of glutathione S-transferases (GSTs) from pigmented Vitis vinifera L. cell suspension cultures as putative anthocyanin transport proteins (2008), J. Exp. Bot., 59, 3621-3634.
[Cheng 2007] Cheng, W.; Dou, W.; Chai, Y.; Wang, J. Comparison of biochemical and toxicological characterizations of glutathione S-transferases and superoxide dismutase between Liposcelis bostrychophila Badonnel and L. entomophila (Enderlein) (Psocoptera: Liposcelididae) (2007), Pestic. Biochem. Physiol., 89, 151-157.
[Jang 2008] Jang, E.H.; Park, H.; Park, A.K.; Moon, J.H.; Chi, Y.M.; Ahn, I.Y. Crystallization and preliminary X-ray crystallographic studies of the rho-class glutathione S-transferase from the antarctic clam Laternula elliptica (2008), Acta Crystallogr. Sect. F, 64, 1132-1134.
[Remmerie 2008] Remmerie, B.; Vandenbroucke, K.; De Smet, L.; Carpentier, W.; De Vos, D.; Stout, J.; Van Beeumen, J.; Savvides, S.N. Expression, purification, crystallization and structure determination of two glutathione S-transferase-like proteins from Shewanella oneidensis (2008), Acta Crystallogr. Sect. F, 64, 548-553.
[Fedulova 2011] Fedulova, N.; Raffalli-Mathieu, F.; Mannervik, B. Characterization of porcine alpha-class glutathione transferase A1-1 (2011), Arch. Biochem. Biophys., 507, 205-211.
[Oztetik 2014] Oztetik, E.; Cakir, A. New food for an old mouth: new enzyme for an ancient archaea (2014), Enzyme Microb. Technol., 55, 58-64.
[Di Matteo 2019] Di Matteo, A.; Federici, L.; Masulli, M.; Carletti, E.; Santorelli, D.; Cassidy, J.; Paradisi, F.; Di Ilio, C.; Allocati, N. Structural characterization of the Xi class glutathione transferase from the haloalkaliphilic archaeon Natrialba magadii (2019), Front. Microbiol., 10, 9-9 .
[Dobritzsch 2020] Dobritzsch, D.; Grancharov, K.; Hermsen, C.; Krauss, G.J.; Schaumloeffel, D. Inhibitory effect of metals on animal and plant glutathione transferases (2020), J. Trace Elem. Med. Biol., 57, 48-56 .
[Rose 2019] Rose, C.; Praulins, G.; Armstrong, S.D.; Casas-Sanchez, A.; Davis, J.; Molyneux, G.; Yunta, C.; Stead, Z.; Prescott, M.; Perally, S.; Rutter, A.; Makepeace, B.L.; La Course, E.J.; Acosta-Serrano, A. Characterization of a novel glycosylated glutathione transferase of Onchocerca ochengi, closest relative of the human river blindness parasite (2019), Parasitology, 146, 1773-1784 .
[Schwartz 2019] Schwartz, M.; Perrot, T.; Morel-Rouhier, M.; Mulliert, G.; Gelhaye, E.; Didierjean, C.; Favier, F. The structure of Trametes versicolor glutathione transferase Omega 3S bound to its conjugation product glutathionyl-phenethylthiocarbamate reveals plasticity of its active site (2019), Protein Sci., 28, 1143-1150 .